EC 2.3.1.186: pseudotropine acyltransferase (BRENDA)
Reaction: an acyl-CoA + pseudotropine = CoA + an O-acylpseudotropine
Class: Transferases > Acyltransferases > Transferring groups other than aminoacyl groups
Synonyms: acetyI-CoA:pseudotropine acyltransferase, acetyl-CoA:pseudotropine acyl transferase, acetyl-CoA:pseudotropine transferase, pseudotropine:acyl-CoA transferase, tigloyl-CoA:pseudotropine acyl transferase
KEGG pathways: Tropane, piperidine and pyridine alkaloid biosynthesis

Protein:
- Datura stramonium, Atropa belladonna, Datura inoxia, Datura stramonium cv. D15/5, Datura wrightii, Datura wrightii Dllll3, Hyoscyamus muticus, Hyoscyamus muticus H61/21 [Rabot 1995, Robins 1994]
- Brugmansia aurea x Brugmansia versicolor; Brugmansia x candida [Boswell 1999]
- Brugmansia candida x Brugmansia aurea DB5; Brugmansia x candida [Robins 1994]
- line D15/5; Datura stramonium [Robins 1991]

Substrates and products:
- no activity with tropine; Brugmansia x candida [Boswell 1999]
- tropine and norpseudotropine are not acylated; Datura stramonium [Rabot 1995]
- 3-methylcrotonyl-CoA + pseudotropine -> CoA + O-(3-methylcrotonyl)pseudotropine (4% of the activity with tigloyl-CoA); Datura stramonium [Rabot 1995]
- acetyl-CoA + N-(2-fluoroethyl)nortropan-3-ol -> CoA + N-(2-fluoroethyl)nortropan-3-ol acetyl ester (16% of the activity with acetyl-CoA and pseudotropine); Brugmansia x candida [Boswell 1999]
- acetyl-CoA + N-ethylnorpseudopelletierin-3-ol -> CoA + N-ethylnorpseudopelletierin-3-ol acetyl ester (% of the activity with acetyl-CoA and pseudotropine); Brugmansia x candida [Boswell 1999]
- acetyl-CoA + N-ethylnortropan-3-ol -> CoA + N-ethylnortropan-3-ol acetyl ester (35% of the activity with acetyl-CoA and pseudotropine); Brugmansia x candida [Boswell 1999]
- acetyl-CoA + N-iso-propylnorpseudopelletierin-3-ol -> CoA + N-iso-propylnorpseudopelletierin-3-ol acetyl ester (7% of the activity with acetyl-CoA and pseudotropine); Brugmansia x candida [Boswell 1999]
- acetyl-CoA + norpseudopelletierin-3-ol -> CoA + norpseudopelletierin-3-ol acetyl ester (9% of the activity with acetyl-CoA and pseudotropine); Brugmansia x candida [Boswell 1999]
- acetyl-CoA + pseudopelletierin-3-ol -> CoA + pseudopelletierin-3-ol acetyl ester (% of the activity with acetyl-CoA and pseudotropine); Brugmansia x candida [Boswell 1999]
- acetyl-CoA + pseudotropine -> CoA + O-acetylpseudotropine; Brugmansia x candida, Datura stramonium, Datura inoxia, Atropa belladonna, Hyoscyamus muticus, Datura wrightii, Hyoscyamus muticus H61/21, Datura stramonium cv. D15/5, Datura wrightii Dllll3 [Boswell 1999, Robins 1991, Robins 1994]
- acetyl-CoA + pseudotropine -> CoA + O-acetylpseudotropine (4% of the activity with tigloyl-CoA); Datura stramonium [Rabot 1995]
- acetyl-CoA + tropine -> CoA + 3-acetyl-tropine; Datura stramonium [Robins 1991]
- isobutyryl-CoA + pseudotropine -> CoA + O-isobutyrylpseudotropine (10% of the activity with tigloyl-CoA); Datura stramonium [Rabot 1995]
- isovaleryl-CoA + pseudotropine -> CoA + O-isovalerylpseudotropine (2% of the activity with tigloyl-CoA); Datura stramonium [Rabot 1995]
- n-propionyl-CoA + pseudotropine -> CoA + O-n-propionylpseudotropine (5% of the activity with tigloyl-CoA); Datura stramonium [Rabot 1995]
- phenylacetyl-CoA + pseudotropine -> CoA + O-phenylacetylpseudotropine; Datura inoxia, Datura stramonium, Atropa belladonna, Hyoscyamus muticus, Brugmansia x candida, Datura wrightii, Hyoscyamus muticus H61/21, Datura stramonium cv. D15/5, Datura wrightii Dllll3 [Robins 1994]
- tigloyl-CoA + 4-hydroxy-1-methylpiperidine -> CoA + O-tigloyl-4-hydroxy-1-methylpiperidine (14% of the activity with pseudotropine); Datura stramonium [Rabot 1995]
- tigloyl-CoA + N-(2-fluoroethyl)nortropan-3-ol -> CoA + 3-O-tigloyl-N-(2-fluoroethyl)nortropan-3-ol (74% of the activity with tigloyl-CoA and pseudotropine); Brugmansia x candida [Boswell 1999]
- tigloyl-CoA + N-ethylnorpseudopelletierin-3-ol -> CoA + 3-O-tigloyl-N-ethylnorpseudopelletierin-3-ol (% of the activity with tigloyl-CoA and pseudotropine); Brugmansia x candida [Boswell 1999]
- tigloyl-CoA + N-ethylnortropan-3-ol -> CoA + 3-O-tigloyl-N-ethylnortropan-3-ol (81% of the activity with tigloyl-CoA and pseudotropine); Brugmansia x candida [Boswell 1999]
- tigloyl-CoA + N-iso-propylnorpseudopelletierin-3-ol -> CoA + 3-O-tigloyl-N-iso-propylnorpseudopelletierin-3-ol (2% of the activity with tigloyl-CoA and pseudotropine); Brugmansia x candida [Boswell 1999]
- tigloyl-CoA + norpseudopelletierin-3-ol -> CoA + 3-O-tigloyl-norpseudopelletierin-3-ol (13% of the activity with tigloyl-CoA and pseudotropine); Brugmansia x candida [Boswell 1999]
- tigloyl-CoA + norpseudopelletierin-3-ol -> CoA + 3-O-tigloyl-norpseudopelletierin-3-ol (40% of the activity with tigloyl-CoA and pseudotropine); Brugmansia x candida [Boswell 1999]
- tigloyl-CoA + pseudopelletierin-3-ol -> CoA + 3-O-tigloyl-pseudopelletierin-3-ol (% of the activity with tigloyl-CoA and pseudotropine); Brugmansia x candida [Boswell 1999]
- tigloyl-CoA + pseudotropine -> CoA + O-tigloylpseudotropine; Brugmansia x candida, Datura stramonium, Datura inoxia, Atropa belladonna, Hyoscyamus muticus, Datura wrightii, Hyoscyamus muticus H61/21 [Boswell 1999, Rabot 1995, Robins 1994]

Inhibitors (-):
- acetyl-CoA (competitively inhibits activity with tigloyl-CoA); Datura stramonium [Rabot 1995]
- tigloyl-CoA (competitively inhibits activity with acetyl-CoA); Datura stramonium [Rabot 1995]

KM:
- 0.22 mM for acetyl-CoA; Datura stramonium [Robins 1991]
- 0.24 mM for Tropine; Datura stramonium [Robins 1991]
- 0.33 mM for acetyl-CoA (30°C, pH 9); Datura stramonium [Rabot 1995]
- 0.36 mM for pseudotropine (30°C, pH 9); Datura stramonium [Rabot 1995]
- 1.31 mM for tigloyl-CoA (30°C, pH 9); Datura stramonium [Rabot 1995]

Specific activity:
- 0.00012 µmol/min/mg; Datura stramonium [Robins 1991]
- 0.0035 µmol/min/mg (activity with pseudotropine and acetyl-CoA); Brugmansia x candida [Boswell 1999]
- 0.025 µmol/min/mg (activity with pseudotropine and tigloyl-CoA); Brugmansia x candida [Boswell 1999]
- 12.6 µmol/min/mg; Datura stramonium [Rabot 1995]

Source tissue:
- root; Datura stramonium [Robins 1991]
- root (root culture culture); Brugmansia x candida [Boswell 1999]
- root (root culture, activity is higher during rapid growth than in stationary phase roots); Datura stramonium [Rabot 1995]

Subunits:
- monomer (1 * 66000, SDS-PAGE); Datura stramonium [Rabot 1995]

Molecular weight:
- 65000 Da (gel filtration); Datura stramonium [Rabot 1995]
- 66000 Da (1 * 66000, SDS-PAGE); Datura stramonium [Rabot 1995]

pH optimum:
- 9; Datura stramonium [Robins 1991]
- 9 (activity is highest in glycine buffer, lowerv activity in Tris and borate buffer); Datura stramonium [Rabot 1995]

pH range:
- 7-10 (pH 7.0: about30% of maximal activity, pH 10.0: about 60% of maximal activity); Datura stramonium [Robins 1991]
- 7-9.5 (pH 7.0: about 35% of maximal activity, pH 10.0: about 20% of 20% of maximal activity); Datura stramonium [Rabot 1995]

pI:
- 5.4 (chromatofocusing); Datura stramonium [Rabot 1995]

Storage:
- -20°C, stable for at least 18 months; Datura stramonium [Rabot 1995]

Names used:
- acetyI-CoA:pseudotropine acyltransferase; Datura stramonium [Robins 1991]
- acetyl-CoA:pseudotropine acyl transferase; Datura stramonium [Rabot 1995]
- acetyl-CoA:pseudotropine transferase; Datura inoxia, Datura stramonium, Atropa belladonna, Hyoscyamus muticus, Brugmansia x candida, Datura wrightii [Robins 1994]
- pseudotropine:acyl-CoA transferase; Brugmansia x candida [Boswell 1999]
- tigloyl-CoA:pseudotropine acyl transferase; Datura stramonium [Rabot 1995]

References:
[Boswell 1999] Boswell, H.D.; Dräger, B.; McLauchlan W.R.; Portsteffen, A.; Robins D.J.; Robins R.J.; Walton, N.J. Specificities of the enzymes of N-alkyltropane biosynthesis in Brugmansia and Datura (1999), Phytochemistry, 52, 871-878.
[Robins 1991] Robins, R.J.; Bachmann, P.; Robinson, T.; Rhodes, M.J.; Yamada, Y. The formation of 3alpha- and 3beta-acetoxytropanes by Datura stramonium transformed root cultures involves two acetyl-CoA-dependent acyltransferases (1991), FEBS Lett., 292, 293-297.
[Rabot 1995] Rabot, S.; Peerless, A.C.J.; Robins, R.J. Tigloyl-CoA:pseudotropine acyl transferase - an enzyme of tropane alkaloid biosynthesis (1995), Phytochemistry, 39, 315-322.
[Robins 1994] Robins, R.J.; Bachmann, P.; Peerless, A.C.J.; Rabot, S. Esterification reactions in the biosynthesis of tropane alkaloids in transformed root cultures (1994), Plant Cell Tissue Organ Cult., 38, 241-247.